MNXR198864: 6-carboxy-5,6,7,8-tetrahydropterin synthase

Reaction: 7,8-dihydroneopterin 3'-triphosphate + H2O = 2 H(+) + 6-carboxy-5,6,7,8-tetrahydropterin + triphosphate + acetaldehyde
Mass and charge balanced.
Compounds:
- 7,8-dihydroneopterin 3'-triphosphate (MNXM1369355; chebi:58462), C9H12N5O13P3, charge -4, SMILES NC1=NC2=C(N=C([C@H](O)[C@H](O)COP(=O)([O-])OP(=O)([O-])OP(=O)([O-])[O-])CN2)C(=O)N1
- H2O (WATER; mnx:WATER), H2O, charge 0, SMILES [H]O[H]
- H(+) (MNXM1; mnx:PROTON), H, charge 1, SMILES [H+]
- 6-carboxy-5,6,7,8-tetrahydropterin (MNXM3194; chebi:61032), C7H8N5O3, charge -1, SMILES NC1=NC2=C(NC(C(=O)[O-])CN2)C(=O)N1
- triphosphate (MNXM332; chebi:18036), O10P3, charge -5, SMILES O=P([O-])([O-])OP(=O)([O-])OP(=O)([O-])[O-]
- acetaldehyde (MNXM75; chebi:15343), C2H4O, charge 0, SMILES CC=O
EC numbers: 4.1.2.50 (6-carboxytetrahydropterin synthase)

The same reaction in each source database:
- BiGG CPH4S (6-carboxy-5,6,7,8-tetrahydropterin synthase): Acetaldehyde + 6-carboxy-5,6,7,8-tetrahydropterin + H+ + Inorganic triphosphate = 2-Amino-4-hydroxy-6-(erythro-1,2,3-trihydroxypropyl)dihydropteridine triphosphate + H2O H2O
- KEGG R09959 (7,8-dihydroneopterin 3'-triphosphate acetaldehyde-lyase (6-carboxy-5,6,7,8-tetrahydropterin and triphosphate-forming)): 7,8-Dihydroneopterin 3'-triphosphate + H2O <=> 6-Carboxy-5,6,7,8-tetrahydropterin + Acetaldehyde + Triphosphate
- MetaCyc RXN0-5507: 7,8-dihydroneopterin 3'-triphosphate + H2O => 6-carboxy-5,6,7,8-tetrahydropterin + acetaldehyde + triphosphate + H+
- Rhea 27966: 7,8-dihydroneopterin 3'-triphosphate + H2O = 6-carboxy-5,6,7,8-tetrahydropterin + triphosphate + acetaldehyde + 2 H(+)
